MNXR201929: reaction in the MetaNetX namespace

Reaction: UTP [side 1] + GDP [side 2] = UTP [side 2] + GDP [side 1]
Mass and charge balanced. Transport between compartments.
Compounds:
- UTP (MNXM1101474; chebi:46398), C9H11N2O15P3, charge -4, SMILES O=C1C=CN([C@@H]2O[C@H](COP(=O)([O-])OP(=O)([O-])OP(=O)([O-])[O-])[C@@H](O)[C@H]2O)C(=O)N1
- GDP (MNXM1103285; chebi:58189), C10H12N5O11P2, charge -3, SMILES NC1=NC2=C(N=CN2[C@@H]2O[C@H](COP(=O)([O-])OP(=O)([O-])[O-])[C@@H](O)[C@H]2O)C(=O)N1

The same reaction in each source database:
- Rhea 73551: UTP(in) + GDP(out) = UTP(out) + GDP(in)
